catechol degradation II (meta-cleavage pathway)

Source: MetaCyc pathway diagram

Identifier: PWY-5420

Processes:
1. catechol + O2 => HMS + H+
   catalysed by: pyrogallol dioxygenase / catechol dioxygenase; XylE; catechol 2,3-dioxygenase
2. H2O + HMS + NAD+ => (2Z,4E)-2-hydroxyhexa-2,4-dienedioate + NADH + 2 H+
   catalysed by: 2-hydroxymuconate 6-semialdehyde dehydrogenase (inhibited by p-chloromercuribenzoate, Cu2+, Hg2+, iodoacetate, N-ethylmaleimide, Zn2+); PraB; XylG
3. (2Z,4E)-2-hydroxyhexa-2,4-dienedioate <=> (3E)-2-oxohex-3-enedioate
   catalysed by: 4-oxalocrotonate tautomerase (inhibited by oxaloacetate, Zn2+, Ca2+, 2-oxovalerate, tiron, 2-oxopent-4-enoate, p-chloromercuribenzoate, Mg2+, Mn2+, K+, iodoacetate); PraC; XylH; CnbG
4. H+ + (3E)-2-oxohex-3-enedioate => CO2 + (2Z)-2-hydroxypenta-2,4-dienoate
   catalysed by: AmnE (needs or is activated by Mg2+, Mn2+) (inhibited by Fe3+, Fe2+, Cu2+, Ag+); PraD; XylI; 2-oxo-3-hexenedioate decarboxylase (needs or is activated by Mg2+) (inhibited by tiron, Mn2+, iodoacetate, Fe2+, p-chloromercuribenzoate, ferricyanide, Co2+, N-ethylmaleimide); CnbF; NbaG
5. (2Z)-2-hydroxypenta-2,4-dienoate + H2O => (S)-4-hydroxy-2-oxopentanoate
   catalysed by: MhpD (needs or is activated by Mn2+) (inhibited by oxalate); TodG; CnbE; AhdF (needs or is activated by Mg2+) (inhibited by Hg2+); 2-oxopent-4-enoate hydratase; XylJ
6. (S)-4-hydroxy-2-oxopentanoate <=> acetaldehyde + pyruvate
   catalysed by: CmtG; MhpE; XylK; DmpG (needs or is activated by Mn2+) (inhibited by Zn2+, NADH); 4-hydroxy-2-oxovalerate aldolase; TodH
7. NAD+ + coenzyme A + acetaldehyde <=> acetyl-CoA + NADH + H+
   catalysed by: AdhE; 133318 [chloroplast]; TodI; acetaldehyde dehydrogenase; DmpF; MhpF; AdhE (needs or is activated by NAD+, Fe2+, a thiol, 3-pyridinecarboxaldehyde adenine dinucleotide) (inhibited by AMP, ADP-D-ribose, guaiacol, benzaldehyde); CmtH; aldehyde dehydrogenase; EutE
